Kinetic measurements of one enzymatic reaction
Homo sapiens: enzyme, SLC3A2 (P08195). Source: Amino-acid transport by heterodimers of 4F2hc/CD98 and members of a permease family (PMID 9751058).
  - forward direction; recombinant; pH 7.4, 22 °C; concentration(L-Leucine) 1e-06 to 0.001 M, Km(L-Leucine) 0.0002 to 0.0005 M
Homo sapiens: enzyme, SLC3A2 (P08195), asur4 (O13020). Source: Amino-acid transport by heterodimers of 4F2hc/CD98 and members of a permease family (PMID 9751058).
  - forward direction; recombinant; pH 7.4, 22 °C; Km(L-Leucine) 3.2e-05 M, concentration(L-Leucine) 0.0001 M
  - forward direction; recombinant; pH 7.4, 22 °C; Km(L-Leucine) 3.9e-05 ± 1.6e-05 M, concentration(L-Leucine) 1e-06 to 0.001 M
Homo sapiens: enzyme, SLC3A2 (P08195), SLC7A5 (Q01650). Source: Amino-acid transport by heterodimers of 4F2hc/CD98 and members of a permease family (PMID 9751058).
  - forward direction; recombinant; pH 7.4, 22 °C; concentration(L-Leucine) 1e-06 to 0.001 M, Km(L-Leucine) 8e-05 ± 2.3e-05 M
Homo sapiens: enzyme, SLC3A2 (P08195), SLC7A8 (Q9UHI5). Source: Identification of a membrane protein, LAT-2, that Co-expresses with 4F2 heavy chain, an L-type amino acid transport activity with broad specificity for small and large zwitterionic amino acids (PMID 10391915).
  - forward direction; recombinant; Km(L-Leucine) 0.000221 ± 5.4e-05 M
Homo sapiens: enzyme, SLC7A5 (Q01650). Source: Characterization of the system L amino acid transporter in T24 human bladder carcinoma cells (PMID 12225859).
  - forward direction; tissue bladder cancer cell; rate law Michaelis-Menten; pH 7.4, 37 °C; concentration(L-Leucine) 1e-06 to 0.001 M, Vmax 3.98e-10 mol s^-1 g^-1, Km(L-Leucine) 0.0001005 ± 1.17e-05 M
  - forward direction; tissue bladder cancer cell; inhibited by Phenylalanine; rate law Competitive inhibition; pH 7.4, 37 °C; Ki(Phenylalanine) 5.52e-05 ± 1.9e-06 M
  - forward direction; tissue bladder cancer cell; inhibited by Tyrosine; rate law Competitive inhibition; pH 7.4, 37 °C; Ki(Tyrosine) 6.04e-05 ± 3.74e-06 M
  - forward direction; tissue bladder cancer cell; inhibited by L-Dopa; rate law Competitive inhibition; pH 7.4, 37 °C; Ki(L-Dopa) 0.000138 ± 6.9e-06 M
  - forward direction; tissue bladder cancer cell; inhibited by L-3-O-Methyldopa; rate law Competitive inhibition; pH 7.4, 37 °C; Ki(L-3-O-Methyldopa) 9.65e-05 ± 7.8e-06 M
  - forward direction; tissue bladder cancer cell; inhibited by L-alpha-Methyltyrosine; rate law Competitive inhibition; pH 7.4, 37 °C; Ki(L-alpha-Methyltyrosine) 0.000153 ± 2.35e-05 M
  - forward direction; tissue bladder cancer cell; inhibited by DL-alpha-Methyldopa; rate law Competitive inhibition; pH 7.4, 37 °C; Ki(DL-alpha-Methyldopa) 0.000216 ± 1.87e-05 M
  - forward direction; tissue bladder cancer cell; inhibited by Gabapentin; rate law Competitive inhibition; pH 7.4, 37 °C; Ki(Gabapentin) 0.000191 ± 1.67e-05 M
  - forward direction; tissue bladder cancer cell; inhibited by Triiodothyronine; rate law Competitive inhibition; pH 7.4, 37 °C; concentration(Triiodothyronine) 0 to 0.0001 M, Ki(Triiodothyronine) 7.3e-06 ± 8e-07 M
  - forward direction; tissue bladder cancer cell; inhibited by L-Thyroxine; rate law Competitive inhibition; pH 7.4, 37 °C; Ki(L-Thyroxine) 0.000162 ± 1.97e-05 M
  - forward direction; tissue bladder cancer cell; inhibited by Melphalan; rate law Competitive inhibition; pH 7.4, 37 °C; Ki(Melphalan) 7.53e-05 ± 6.84e-06 M
  - forward direction; tissue bladder cancer cell; inhibited by 2-Aminobicycloheptane-2-carboxylic acid; rate law Competitive inhibition; pH 7.4, 37 °C; concentration(2-Aminobicycloheptane-2-carboxylic acid) 0 to 0.001 M, concentration(L-Leucine) 1e-06 to 0.001 M, Ki(2-Aminobicycloheptane-2-carboxylic acid) 0.000156 ± 7.9e-06 M, IC50(2-Aminobicycloheptane-2-carboxylic acid) 0.0001315 ± 1.14e-05 M
  - forward direction; tissue bladder cancer cell; rate law Michaelis-Menten; pH 7.4, 37 °C; Km(L-Leucine) 0.0001038 ± 8e-06 M, concentration(L-Leucine) 0 to 0.003 M
Homo sapiens: enzyme, SLC7A5 (Q01650), SLC3A2 (P08195). Source: Human L-type amino acid transporter 1 (LAT1): characterization of function and expression in tumor cell lines (PMID 11557028).
  - forward direction; tissue teratocarcinoma cell; rate law Michaelis-Menten; recombinant; pH 7.4; concentration(L-Leucine) 1e-06 to 0.0003 M, Km(L-Leucine) 1.97e-05 ± 4.1e-06 M
  - forward direction; tissue teratocarcinoma cell; inhibited by Melphalan; rate law Competitive inhibition; recombinant; pH 7.4; concentration(L-Leucine) 3e-06 to 0.0003 M, concentration(Melphalan) 0 to 0.0001 M, Ki(Melphalan) 5.6e-05 M
Homo sapiens: enzyme, SLC7A5 (Q01650), SLC3A2 (P08195). Source: Thyroid hormone transport by the heterodimeric human system L amino acid transporter (PMID 11564694).
  - forward direction; rate law Michaelis-Menten; recombinant; pH 7.5, 25 °C; concentration(L-Leucine) 1e-05 to 0.0001 M, Km(L-Leucine) 4.9e-05 M
Homo sapiens: enzyme, Slc3a2 (Q794F9), SLC7A6 (Q92536). Source: The heterodimeric amino acid transporter 4F2hc/y+LAT2 mediates arginine efflux in exchange with glutamine (PMID 10903140).
  - forward direction; cofactor Na+; recombinant; pH 7.4; Km(L-Leucine) 0.000236 ± 4.1e-05 M, concentration(Na+) 0.096 M, Vmax 2.95e-13 ± 1.5e-14 mol/s
Homo sapiens: enzyme, SLC7A8 (Q9UHI5). Source: CD98 and intracellular adhesion molecule I regulate the activity of amino acid transporter LAT-2 in polarized intestinal epithelia (PMID 12716892).
  - forward direction; tissue Caco2-BBE cell; rate law Michaelis-Menten; pH 6.2, 37 °C; concentration(L-Leucine) 0 to 0.01 M, Vmax 10.47 ± 1.333 mol s^-1 g^-1, Km(L-Leucine) 0.00745 ± 0.00186 M
  - forward direction; tissue Caco2-BBE cell; rate law Michaelis-Menten; pH 6.2, 37 °C; Vmax 10.88 ± 2.8 mol s^-1 g^-1, concentration(L-Leucine) 0 to 0.01 M, Km(L-Leucine) 0.00765 ± 0.0038 M
Homo sapiens: enzyme, SLC7A8 (Q9UHI5), ICAM1 (P05362). Source: CD98 and intracellular adhesion molecule I regulate the activity of amino acid transporter LAT-2 in polarized intestinal epithelia (PMID 12716892).
  - forward direction; tissue Caco2-BBE cell; rate law Michaelis-Menten; pH 6.2, 37 °C; Km(L-Leucine) 0.0248 ± 0.0113 M, Vmax 29.2 ± 10 mol s^-1 g^-1, concentration(L-Leucine) 0 to 0.01 M
Homo sapiens: enzyme, SLC7A8 (Q9UHI5), SLC7A5 (Q01650). Source: CD98 and intracellular adhesion molecule I regulate the activity of amino acid transporter LAT-2 in polarized intestinal epithelia (PMID 12716892).
  - forward direction; tissue Caco2-BBE cell; rate law Michaelis-Menten; pH 6.2, 37 °C; Vmax 4.8 ± 0.3975 mol s^-1 g^-1, Km(L-Leucine) 0.00301 ± 0.00069 M, concentration(L-Leucine) 0 to 0.01 M
Homo sapiens:
  - forward direction; rate law Michaelis-Menten; recombinant; pH 7.4, 22 °C; concentration(L-Leucine) 3.16e-07 to 0.00316 M, Km(L-Leucine) 3.17e-05 M
  - forward direction; rate law Michaelis-Menten; recombinant; pH 7.4, 22 °C; Km(L-Leucine) 1.62e-05 M, concentration(L-Leucine) 3.16e-07 to 0.00316 M
Mus musculus: enzyme, Slc7a8 (Q9QXW9). Source: LAT2, a new basolateral 4F2hc/CD98-associated amino acid transporter of kidney and intestine (PMID 10574970).
  - forward direction; rate law Michaelis-Menten; recombinant; pH 7.5, 22 °C; Km(L-Leucine) 4.8e-05 M, Vmax 1.389e-14 to 1.944e-14 mol/s, concentration(L-Leucine) 0 to 0.0001 M
Mus musculus: enzyme, Slc7a7 (Q9Z1K8). Source: Amino acid transport of y+L-type by heterodimers of 4F2hc/CD98 and members of the glycoprotein-associated amino acid transporter family (PMID 9878049).
  - forward direction; rate law Michaelis-Menten; recombinant; pH 7.4, 22 °C; concentration(L-Leucine) 3.16e-07 to 0.00316 M, Km(L-Leucine) 2.17e-05 M
  - forward direction; rate law Michaelis-Menten; recombinant; pH 7.4, 22 °C; concentration(L-Leucine) 3.16e-07 to 0.00316 M, Km(L-Leucine) 4.79e-05 M
Rattus norvegicus: enzyme, Slc7a5 (Q63016), Slc3a2 (Q794F9), Slc7a5 (Q63016). Source: L-type amino acid transporter 1-mediated L-leucine transport at the inner blood-retinal barrier (PMID 15980244).
  - forward direction; tissue TR-iBRB2 cell
  - forward direction; tissue TR-iBRB2 cell; inhibited by L-Phenylalanine
  - forward direction; tissue TR-iBRB2 cell; inhibited by L-Tyrosine
  - forward direction; tissue TR-iBRB2 cell; inhibited by L-Tryptophan
Rattus norvegicus: enzyme, Slc7a5 (Q63016), Slc3a2 (Q794F9), Slc7a5 (Q63016). Source: Expression cloning and characterization of a transporter for large neutral amino acids activated by the heavy chain of 4F2 antigen (CD98) (PMID 9726963).
  - forward direction; tissue C6 glioma cell; rate law Michaelis-Menten; recombinant; pH 7.4; concentration(L-Leucine) 0 to 5e-05 M, Km(L-Leucine) 1.81e-05 ± 3.4e-06 M
Rattus norvegicus: enzyme, Slc7a8 (Q9WVR6), Slc3a2 (Q794F9), Slc7a8 (Q9WVR6). Source: Identification and functional characterization of a Na+-independent neutral amino acid transporter with broad substrate selectivity (PMID 10391916).
  - forward direction; tissue small intestine; rate law Michaelis-Menten; recombinant; pH 7.4; concentration(L-Leucine) 3e-06 to 0.003 M, Km(L-Leucine) 0.0001197 ± 3.36e-05 M
  - forward direction; tissue small intestine; rate law Michaelis-Menten; recombinant; pH 7.5; Km(L-Leucine) 9.66e-05 M, concentration(L-Leucine) 3e-06 to 0.003 M
  - forward direction; tissue small intestine; rate law Michaelis-Menten; recombinant; pH 6.25; Km(L-Leucine) 5.72e-05 M, concentration(L-Leucine) 3e-06 to 0.003 M
Saccharomyces cerevisiae: enzyme, GAP1 (P19145). Source: Yeast Agp2p and Agp3p function as amino acid permeases in poor nutrient conditions (PMID 14697254).
  - forward direction; rate law Michaelis-Menten; pH 5.5, 30 °C; Km(L-Leucine) 2e-05 M, Vmax 0.03 mol s^-1 g^-1, concentration(L-Leucine) 5e-06 to 0.001 M
Saccharomyces cerevisiae: enzyme, AGP1 (P25376). Source: Yeast Agp2p and Agp3p function as amino acid permeases in poor nutrient conditions (PMID 14697254).
  - forward direction; rate law Michaelis-Menten; pH 5.5, 30 °C; Vmax 0.04333 mol s^-1 g^-1, concentration(L-Leucine) 5e-06 to 0.001 M, Km(L-Leucine) 0.00023 M
Saccharomyces cerevisiae: enzyme, AGP1 (P25376). Source: Amino acid signaling in Saccharomyces cerevisiae: a permease-like sensor of external amino acids and F-Box protein Grr1p are required for transcriptional induction of the AGP1 gene, which encodes a broad-specificity amino acid permease (PMID 9891035).
  - forward direction; recombinant; Km(L-Leucine) 0.00016 M, Vmax 1.667e-06 mol s^-1 g^-1
Saccharomyces cerevisiae: enzyme, AGP2 (P38090). Source: Yeast Agp2p and Agp3p function as amino acid permeases in poor nutrient conditions (PMID 14697254).
  - forward direction; rate law Michaelis-Menten; pH 5.5, 30 °C; Vmax 0.1383 mol s^-1 g^-1, Km(L-Leucine) 0.00025 M, concentration(L-Leucine) 5e-06 to 0.001 M
Saccharomyces cerevisiae: enzyme, AGP3 (P43548). Source: Yeast Agp2p and Agp3p function as amino acid permeases in poor nutrient conditions (PMID 14697254).
  - forward direction; rate law Michaelis-Menten; pH 5.5, 30 °C; Vmax 0.195 mol s^-1 g^-1, concentration(L-Leucine) 5e-06 to 0.001 M, Km(L-Leucine) 0.00049 M

Reaction: L-Leucine <-> L-Leucine (SABIO-RK)